Candidate Homo sapiens genes, from OCR of the figure and alias matching: PARK7

Caption: Major routes of methylglyoxal (MG) production and detoxification system in plants. Methylglyoxal is produced as a result of spontaneous dephosphorylation of glyceraldehyde-3 phosphate (G3P) in the Calvin cycle of photosynthesis and from the dephosphorylation of triose phosphate intermediates (TPI) during glycolysis in the cytosol of plant cells. The major routes of enzymatic detoxification of MG in plants are by the two-step glyoxalase pathway mediated by GLYI and GLYII, which depends on the presence of reduced glutathione. A one-step process mediated by GLYIII that does not require reduced glutathione has also been proposed, but the functional role of this enzyme in MG detoxification is debatable.
Paper: Glyoxalase Goes Green: The Expanding Roles of Glyoxalase in Plants. Subramanian Sankaranarayanan, et al. Int J Mol Sci. 2017 Apr;18(4):898. PMC5412477, F1
Pathway figure: Major routes of methylglyoxal (MG) production and detoxification system in plants
